UBE2F
Organism: Homo sapiens
Identifier: Q969M7
Protein name: NEDD8-conjugating enzyme UBE2F

Regulation collected from pathway and interaction resources:
1. Signalling regulators without a cited paper, each activates UBE2F: SUMO1, UBB [Wang]
2. Binding partners, no direction known: CUL5 [BioGRID, HINT; PMID 22190037, 23300442]; DCUN1D3 [ELM, HINT, Lit-BM-17; PMID 23201271]; RNF7 [HINT, Lit-BM-17; PMID 19250909, 23300442, 25912140, 27591266, 29958295, 34518685, 35982156, 36253371]; UBA3 [HINT, Lit-BM-17, SPIKE; PMID 19250909, 32145688, 34518685, 36253371, 19549727]

Intercellular roles and location: intracellular